CSNK2A2
Type: protein
Organism: Homo sapiens
Identifier: P19784
Protein name: Casein kinase II subunit alpha'

Targets:
CSNK2A2 up-regulates the activity of BID by phosphorylation at Thr59, Ser64. PMID 11583622
CSNK2A2 up-regulates the activity of CCAR2 by phosphorylation at Thr454. PMID 24962073
CSNK2A2 up-regulates the activity of CDC37 by phosphorylation at Ser13. PMID 12930845
CSNK2A2 stabilizes CTNNB1 by phosphorylation at Thr102, Ser29, Thr112. PMID 12432063
CSNK2A2 up-regulates the activity of EIF2B5 by phosphorylation at Ser718, Ser717. PMID 11500362
CSNK2A2 up-regulates the activity of FGF14 by phosphorylation at Ser228, Ser230. PMID 26917740
CSNK2A2 up-regulates the activity of GTF2A1 by phosphorylation at Ser316, Ser281, Ser321, Ser280. PMID 11278496
CSNK2A2 up-regulates the activity of GTF2A1L by phosphorylation at Ser357, Ser418, Ser423, Ser356. PMID 12107178
CSNK2A2 up-regulates the activity of HDAC1 by phosphorylation at Ser421, Ser423. PMID 11602581
CSNK2A2 up-regulates the activity of HDAC2 by phosphorylation at Ser394, Ser422, Ser424. PMID 12082111
CSNK2A2 up-regulates HSF1 by phosphorylation at Thr142. PMID 12659875
CSNK2A2 up-regulates the activity of IL16 by phosphorylation at Ser743. PMID 12450396
CSNK2A2 up-regulates the activity of KLF1 by phosphorylation at Thr23. PMID 9722526
CSNK2A2 up-regulates the activity of MYF5 by phosphorylation at Ser133, Ser49. PMID 9461343
CSNK2A2 up-regulates NKX3-1 by phosphorylation at Thr89, Thr93. PMID 16581776
CSNK2A2 up-regulates the activity of NOL3 by phosphorylation at Thr149. PMID 12191471
CSNK2A2 up-regulates the activity of PPP1R1B by phosphorylation at Ser102, Ser45. PMID 2557337
CSNK2A2 up-regulates the activity of PPP1R2 by phosphorylation at Ser87, Ser122, Ser121. PMID 8288648
CSNK2A2 up-regulates the activity of PPP1R8 by phosphorylation at Thr161, Ser204. PMID 9407077
CSNK2A2 up-regulates the activity of PTPRC by phosphorylation at Ser1009, Ser1005, Ser1004, Ser1001. PMID 10066810
CSNK2A2 up-regulates the activity of SCN2A by phosphorylation at Ser1112, Ser1126, Ser1124. PMID 19064667
CSNK2A2 up-regulates the activity of SUZ12 by phosphorylation at Ser583. PMID 36351927
CSNK2A2 up-regulates the activity of TCF7L2 by phosphorylation at Ser59, Ser58, Ser60. PMID 11711551
CSNK2A2 up-regulates the activity of UBE2R2 by phosphorylation at Ser233. PMID 12037680
CSNK2A2 up-regulates the activity of WAS by phosphorylation at Ser484, Ser483. PMID 12769847
CSNK2A2 up-regulates the activity of XRCC1 by phosphorylation at Thr523, Thr519, Ser518. PMID 15367657
CSNK2A2 down-regulates the activity of AQP4 by phosphorylation at Ser285, Ser276, Ser316. PMID 11742978
CSNK2A2 down-regulates the activity of CTDP1 by phosphorylation at Ser740, Ser575. PMID 12591939
CSNK2A2 down-regulates the activity of DDX58 by phosphorylation at Thr770. PMID 21068236
CSNK2A2 down-regulates the activity of EIF4EBP1 by phosphorylation at Ser112. PMID 9806882
CSNK2A2 down-regulates the activity of HSPH1 by phosphorylation at Ser509. PMID 12558502
CSNK2A2 down-regulates the activity of PTEN by phosphorylation at Ser385, Thr366, Ser370. PMID 12297295
CSNK2A2 down-regulates SET by phosphorylation at Ser9. PMID 23374587
CSNK2A2 destabilizes SPIB by phosphorylation at Ser37, Ser144, Ser146, Ser129. PMID 10618498
CSNK2A2 acts, with unknown effect, on ACACA by phosphorylation at Ser29. PMID 2900140
CSNK2A2 acts, with unknown effect, on ARRB2 by phosphorylation at Thr382. PMID 11877451
CSNK2A2 acts, with unknown effect, on CASQ2 by phosphorylation at Ser385. PMID 1985907
CSNK2A2 acts, with unknown effect, on CAV1 by phosphorylation at Ser88. PMID 8058322
CSNK2A2 acts, with unknown effect, on CLTB by phosphorylation at Ser13, Ser11. PMID 3128543
CSNK2A2 acts, with unknown effect, on EEF1B2 by phosphorylation at Ser106, Ser112. PMID 8547318
CSNK2A2 acts, with unknown effect, on HMGA1 by phosphorylation at Ser99, Ser102, Ser103. PMID 2806554
CSNK2A2 acts, with unknown effect, on HNRNPC by phosphorylation at Ser260. PMID 12564933
CSNK2A2 acts, with unknown effect, on KIF1C by phosphorylation at Ser1092. PMID 10559254
CSNK2A2 acts, with unknown effect, on MS4A1 by phosphorylation at Thr250, Ser289, Ser231. PMID 7678037
CSNK2A2 acts, with unknown effect, on MYCN by phosphorylation at Ser261, Ser263. PMID 1425701
CSNK2A2 acts, with unknown effect, on PTPN1 by phosphorylation. PMID 9600099
CSNK2A2 acts, with unknown effect, on RGS19 by phosphorylation at Ser24. PMID 10760275
CSNK2A2 acts, with unknown effect, on SAT1 by phosphorylation at Ser149, Ser146. PMID 8954982
CSNK2A2 acts, with unknown effect, on SLC18A2 by phosphorylation at Ser511, Ser513. PMID 9045708
CSNK2A2 acts, with unknown effect, on SMC3 by phosphorylation at Ser1067. PMID 18442975
CSNK2A2 acts, with unknown effect, on STX1A by phosphorylation at Ser14. PMID 10844023